Timolol
organism not stated, Comparative Toxicogenomics Database, MeSH D013999

Timolol results in decreased activity of protein:
- CYP2D6 (PMID 20345925)

Interactions in context:
- Timolol binds to and results in decreased activity of ADRB2 protein (PMID 9088585)

Effects on cell and tissue processes:
- Timolol promotes the reaction [Enalapril results in decreased regulation of blood pressure], in Cardiovascular System (PMID 2994984)
